Organism: Fusarium mangiferae MRC7560

Genes, in cluster order
- fmn1 (FMAN_15223; XP_041688105.1; 2462 aa, -): polyketide synthase Fmn1
- fmn2 (FMAN_15222; XP_041688106.1; 377 aa, +): trans-acting enoylreductase Fmn2
- fmn3 (FMAN_15221; XP_041688107.1; 289 aa, +): alpha/beta hydrolase fold protein Fmn3
- fmn4 (FMAN_15220; XP_041688108.1; 377 aa, -): transcription factor Fmn4

References: PMID 36137261

The cluster makes fusamarins (FunBGCs FBGC00791).